cyproheptadine
Type: chemical
Organism: Homo sapiens
Identifier: CHEBI:4046

Targets:
1. cyproheptadine (chemical) down-regulates the activity of HRH1 by chemical inhibition. PMID 7925364